Pathway figure: Mercaptopurine metabolic pathway
Paper: Hybrid modelling of biological systems using fuzzy continuous Petri nets. Fei Liu, et al. Brief Bioinform. 2021 Jan;22(1):438-450. PMC7820864, F8

Caption: Mercaptopurine metabolic pathway. MP—mercaptopurine outside of cell; MP—mercaptopurine entering a cell after cellular uptake; TIMP—6-Thioinosine-5’-monophosphate; TITP—6-Thioinosine-5’-triphosphate; TXMP—6-Thioxanthine-5’-monophosphate; TGMP—6-Thioguanosine-5’-monophosphate; meTGMP—Methylthioguanosine monophosphate; ATP, ADP and AMP—adenosine tri-, di- and monophosphates; PPi—pyrophosphate; V, V and V—fluxes involving the incorporation to DNA and RNA of cells, the inhibition of purine biosynthesis de novo and the outflux to the environment, respectively; —kinetic constants of reactions. The dotted lines connecting ADP with AMP and PPi mean that ADP is converted to AMP and PPi after several intermediate steps.
